Left side:
- 6-deoxycathasterone: CHEBI:20714; formula C28H50O2, charge 0; SMILES CC(C)[C@H](C)C[C@H](O)[C@@H](C)[C@H]1CC[C@H]2[C@@H]3CC[C@H]4C[C@@H](O)CC[C@]4(C)[C@H]3CC[C@]12C
- reduced [NADPH--hemoprotein reductase]: GENERIC:11964; reactive part FMNH2 (CHEBI:57618)
- O2 [dioxygen]: CHEBI:15379; formula O2, charge 0; SMILES O=O
Right side:
- (22S,24R)-22-hydroxy-5alpha-ergostan-3-one [(5α,22S,24R)-22-hydroxyergostan-3-one]: CHEBI:59411; formula C28H48O2, charge 0; SMILES CC(C)[C@H](C)C[C@H](O)[C@@H](C)[C@H]1CC[C@H]2[C@@H]3CC[C@H]4CC(=O)CC[C@]4(C)[C@H]3CC[C@]12C
- oxidized [NADPH--hemoprotein reductase]: GENERIC:11965; reactive part FMN (CHEBI:58210)
- H(+) [hydron]: CHEBI:15378; formula H, charge 1; SMILES [H+]
- 2 x H2O [water]: CHEBI:15377; formula H2O, charge 0; SMILES O
Reaction SMILES (left to right): [H][C@@]12CC[C@]3([H])[C@]([H])(CC[C@@]4(C)[C@@]3([H])CC[C@]4([H])[C@H](C)[C@@H](O)C[C@@H](C)C(C)C)[C@@]1(C)CC[C@H](O)C2.CC1=C(C)C=C2C(=C1)NC1=C(NC(=O)NC1=O)N2C[C@H](O)[C@H](O)[C@H](O)COP(=O)([O-])[O-].O=O>>[H][C@@]12CC[C@]3([H])[C@]([H])(CC[C@@]4(C)[C@@]3([H])CC[C@]4([H])[C@H](C)[C@@H](O)C[C@@H](C)C(C)C)[C@@]1(C)CCC(=O)C2.CC1=C(C)C=C2C(=C1)/N=C1/C(=O)[N-]C(=O)N=C1N2C[C@H](O)[C@H](O)[C@H](O)COP(=O)([O-])[O-].[H]O[H].[H]O[H].[H+]
Status: approved, chemically balanced.

Enzymes curated in Swiss-Prot (1 proteins, 1 organisms):
- Arabidopsis thaliana (Mouse-ear cress): CYP90A1, 3beta,22alpha-dihydroxysteroid 3-dehydrogenase (Q42569; experimental; PMID:22822057)

Literature: PMID:22822057

These participants make up RHEA:69975: 6-deoxycathasterone + reduced [NADPH--hemoprotein reductase] + O2 = (22S,24R)-22-hydroxy-5alpha-ergostan-3-one + oxidized [NADPH--hemoprotein reductase] + 2 H2O + H(+)
Cross-references: MetaCyc RXN-4228
